Pathway figure: CPEB1, a novel risk gene in recent-onset schizophrenia, contributes to mitochondrial complex I defect caused by a defective provirus ERVWE1
Paper: CPEB1, a novel risk gene in recent-onset schizophrenia, contributes to mitochondrial complex I defect caused by a defective provirus ERVWE1. Ya-Ru Xia, et al. World J Psychiatry. 2021 Nov 19;11(11):1075-1094. PMC8613759, F7
Possible Homo sapiens genes, matched automatically to the figure's text: NDUFV2P1, CPEB1, NDUFV2
Possible Mus musculus genes, matched automatically to the figure's text: Od, Cpeb1, Ndufv2

Caption: The proposed signaling pathways for ERVWE1 contributes to mitochondrial energy metabolism deficiency in schizophrenia. 1: ERVWE1 suppressed cytoplasmic polyadenylation element-binding protein 1 (CPEB1) mRNA and protein expression by regulating its promoter activity; 2: ERVWE1 upregulated the expression of NADH dehydrogenase ubiquinone flavoprotein 2 (NDUFV2) pseudogene (NDUFV2P1) through enhancing its promoter activity. CPEB1 downregulated NDUFV2P1 expression and functioned as a mediator of NDUFV2P1 transcript induced by ERVWE1; 3: NDUFV2P1 reduced NDUFV2 expression through inhibiting its promoter activation. Additionally, ERVWE1 decreased the mRNA and protein expression of NDUFV2 and suppressed NDUFV2 promoter through increasing NDUFV2P1 transcript. Moreover, CPEB1 was involved in regulating NDUFV2P1/NDUFV2 signaling pathway triggered by ERVWE1; 4: ERVWE1 reduced complex I activity via regulating NDUFV2 and its retrocopies expression. Decreased CPEB1 was involved in the complex I activity deficiency induced by ERVWE1; 5: Deficient complex I activity might result in mitochondrial metabolic dysregulation and contributed to the development of schizophrenia.
